A drug

[Properties]
  Formula: C6388H9908N1690O2013S42
  Exact mass: 143847.3156
  Mol weight: 143935.94
  Type: Peptide Monoclonal antibody
  Sequence: (Heavy chain) QVQLQESGPG LVKPSETLSI TCTVSGFSLT GYGIYWVRQP PGKGLEWLGM IWGDGRTDYN SALKSRVTIS KDNSKSQVSL KLSSVTAADT ARYYCARDYY GSKDYWGQGT TVTVSSASTK GPSVFPLAPC SRSTSESTAA LGCLVKDYFP EPVTVSWNSG ALTSGVHTFP AVLQSSGLYS LSSVVTVPSS SLGTKTYTCN VDHKPSNTKV DKRVESKYGP PCPPCPAPEF LGGPSVFLFP PKPKDTLMIS RTPEVTCVVV DVSQEDPEVQ FNWYVDGVEV HNAKTKPREE QFNSTYRVVS VLTVLHQDWL NGKEYKCKVS NKGLPSSIEK TISKAKGQPR EPQVYTLPPS QEEMTKNQVS LTCLVKGFYP SDIAVEWESN GQPENNYKTT PPVLDSDGSF FLYSRLTVDK SRWQEGNVFS CSVMHEALHN HYTQKSLSLS LGK (Light chain) DIQMTQSPSS LSASVGDRVT ITCKASQDVS TAVAWYQQKP GKAPKLLIYL TSYRNTGVPD RFSGSGSGTD FTFTISSLQP EDIAVYYCQQ HYKTPYSFGG GTKVEIKRTV AAPSVFIFPP SDEQLKSGTA SVVCLLNNFY PREAKVQWKV DNALQSGNSQ ESVTEQDSKD STYSLSSTLT LSKADYEKHK VYACEVTHQG LSSPVTKSFN RGEC (Disulfide bridge: H22-H95, H130-L214, H143-H199, H222-H'222, H225-H'225, H257-H317, H363-H421, H'22-H'95, H'130-L'214, H'143-H'199, H'257-H'317, H'363-H'421, L23-L88, L134-L194, L'23-L'88, L'134-L'194)

[Efficacy]
  Contact activation inhibitor

[Targets]
  F9

[Pathways of the targets]
  Complement and coagulation cascades (hsa04610)

Name of this drug: Gruticibart (USAN)
KEGG drug D12541

[Classification]
  Target-based classification of drugs > Peptidases and inhibitors > Serine peptidases > Chymotrypsin family > F9

[Comment]
  Treatment of thrombosis and thromboembolism

[Cross-references]
  CAS: 2704554-77-6
  PubChem: 497620954
